MNXR102607: PGS PO

Reaction: Prostaglandin G2 cytosol (MNXM148476) + NADPH (MNXM738702) = NADP(+) (MNXM5) + prostaglandin H2 (MNXM730289) + H2O (WATER)
Not balanced or not checked.

The same reaction in each source database:
- BiGG PGS_PO (PGS PO): H2O H2O + Nicotinamide adenine dinucleotide phosphate + Prostaglandin H2 = Nicotinamide adenine dinucleotide phosphate - reduced + Prostaglandin G2 cytosol
